Curated chemical-gene interactions, Comparative Toxicogenomics Database
Organism: Carassius auratus

Effects on cell and tissue processes:
- [bisphenol A affects dopamine metabolic process] which results in decreased abundance of the compound, in Serum (PMID 31835337)

Compound: Dopamine (MeSH D004298)
